geranylgeranyl dehydrogenase (CHLP, UniProt Q9CA67)

Organism: Arabidopsis thaliana
EC: 1.3.1.83

Function
Geranylgeranyl dehydrogenase is an enzyme in the chloroplast that catalyzes three subsequent reactions in various pathways. In the phylloquinol biosynthesis and chlorophyll a biosynthesis I pathways, it converts geranylgeranyl diphosphate into dihydrogeranylgeranyl diphosphate, dihydrogeranylgeranyl diphosphate into tetrahydrogeranylgeranyl diphosphate, and tetrahydrogeranylgeranyl diphosphate into phytyl diphosphate. In the chlorophyll a biosynthesis II pathway, it converts geranylgeranyl chlorophyll a into dihydrogeranylgeranyl chlorophyll a, dihydrogeranylgeranyl chlorophyll a into tetrahydrogeranylgeranyl chlorophyll a, and tetrahydrogeranylgeranyl chlorophyll a into chlorophyll a.

Reactions catalysed
Geranylgeranyl-PP + NADPH + Hydrogen Ion <=> dihydrogeranylgeranyl diphosphate + NADP
dihydrogeranylgeranyl diphosphate + NADPH + Hydrogen Ion <=> tetrahydrogeranylgeranyl diphosphate + NADP
tetrahydrogeranylgeranyl diphosphate + NADPH + Hydrogen Ion <=> Phytyl diphosphate + NADP
geranylgeranyl-chlorophyll a + NADPH + Hydrogen Ion => dihydrogeranylgeranyl-chlorophyll a + NADP
dihydrogeranylgeranyl-chlorophyll a + NADPH + Hydrogen Ion => tetrahydrogeranylgeranyl-chlorophyll a + NADP
tetrahydrogeranylgeranyl-chlorophyll a + NADPH + Hydrogen Ion => Chlorophyll a + NADP
Geranylgeranyl-PP + 3 Hydrogen Ion + 3 NADPH => Phytyl pyrophosphate + 3 NADP